Organism: Homo sapiens
EC: 3.5.3.1
Location: Mitochondrion
General function: Involved in arginase activity
Specific function: May play a role in the regulation of extra-urea cycle arginine metabolism and also in down-regulation of nitric oxide synthesis. Extrahepatic arginase functions to regulate L-arginine bioavailability to NO synthase. Since NO synthase is found in the penile corpus cavernosum smooth muscle, the clitoral corpus cavernosum and the vagina, arginase II plays a role in both male and female sexual arousal. It is therefore a potential target for the treatment of male and female sexual arousal disorders.
Domains: Arginase (PF00491)

Reactions:
reaction R00551 (experimental data)

Pathways:
Amoebiasis (map05146); Arginine and proline metabolism (map00330); urea cycle

Associated metabolites:
Manganese; L-Arginine; Urea; Ornithine (PMID 12874210, 14871882, 15539552, 15548540, 15753084); Water

Gene Ontology:
Biological process: midgut development; response to amine stimulus; regulation of L-arginine import; maternal process involved in female pregnancy; cellular response to dexamethasone stimulus; response to selenium ion; apoptotic process; response to amino acid stimulus; striated muscle contraction; response to axon injury; lung development; cellular response to lipopolysaccharide; response to hypoxia; response to glucose stimulus; response to mercury ion; ureteric bud development; negative regulation of nitric-oxide synthase activity; regulation of nitric oxide biosynthetic process; nitric oxide biosynthetic process; negative regulation of striated muscle contraction; cellular response to interferon-gamma; arginine metabolic process; urea cycle; response to vitamin E; response to herbicide; response to drug; response to cadmium ion
Cellular component: mitochondrial matrix
Function: hydrolase activity; hydrolase activity, acting on carbon-nitrogen (but not peptide) bonds; cation binding; catalytic activity; binding; metal ion binding; hydrolase activity, acting on carbon-nitrogen (but not peptide) bonds, in linear amidines; arginase activity; ion binding
Molecular function: metal ion binding; arginase activity
Process: metabolic process; arginine metabolic process; cellular metabolic process; cellular amino acid and derivative metabolic process; cellular amino acid metabolic process; glutamine family amino acid metabolic process

References:
PMID 14702039, PMID 15489334, PMID 8898077, PMID 8954792, PMID 9256072, PMID 12859189

Protein: Arginase-2, mitochondrial (gene ARG2, UniProt P78540, HMDBP01035, locus 14q24.1); also called Kidney-type arginase, Non-hepatic arginase, Type II arginase